Polypeptide chain elongation in Aspergillus fischeri (strain ATCC 1020 / DSM 3700 / CBS 544.65 / FGSC A1164 / JCM 1740 / NRRL 181 / WB 181) (Neosartorya fischeri)

Class: Protein biosynthesis

Member: Elongation factor G, mitochondrial, gene mef1, UniProt A1CXG4
  Location: Mitochondrion
  Function: Mitochondrial GTPase that catalyzes the GTP-dependent ribosomal translocation step during translation elongation. During this step, the ribosome changes from the pre-translocational (PRE) to the post-translocational (POST) state as the newly formed A-site-bound peptidyl-tRNA and P-site-bound deacylated tRNA move to the P and E sites, respectively. Catalyzes the coordinated movement of the two tRNA molecules, the mRNA and conformational changes in the ribosome.
  Evidence for the pathway: by sequence model
